Reaction: NADH + O-[S-(2E,5Z,17Z-hexatriacontatrienoylpantetheine)-4'-phosphoryl]-L-serine residue + H(+) = O-[S-(5Z,17Z-hexatriacontadienoylpantetheine)-4'-phosphoryl]-L-serine residue + NAD(+)
Mass and charge balanced.
Compounds:
- NADH (MNXM10; chebi:57945), C21H27N7O14P2, charge -2, SMILES NC(=O)C1=CN([C@@H]2O[C@H](COP(=O)([O-])OP(=O)([O-])OC[C@H]3O[C@@H](N4C=NC5=C4N=CN=C5N)[C@H](O)[C@@H]3O)[C@@H](O)[C@H]2O)C=CC1
- O-[S-(2E,5Z,17Z-hexatriacontatrienoylpantetheine)-4'-phosphoryl]-L-serine residue (MNXM13116; chebi:87880), C50H89N3O9PS*2, charge -1, SMILES [*]N[C@@H](COP(=O)([O-])OCC(C)(C)[C@@H](O)C(=O)NCCC(=O)NCCSC(=O)/C=C/C/C=C\CCCCCCCCCC/C=C\CCCCCCCCCCCCCCCCCC)C([*])=O
- H(+) (MNXM1; mnx:PROTON), H, charge 1, SMILES [H+]
- O-[S-(5Z,17Z-hexatriacontadienoylpantetheine)-4'-phosphoryl]-L-serine residue (MNXM11048; chebi:87881), C50H91N3O9PS*2, charge -1, SMILES [*]N[C@@H](COP(=O)([O-])OCC(C)(C)[C@@H](O)C(=O)NCCC(=O)NCCSC(=O)CCC/C=C\CCCCCCCCCC/C=C\CCCCCCCCCCCCCCCCCC)C([*])=O
- NAD(+) (MNXM8; chebi:57540), C21H26N7O14P2, charge -1, SMILES NC(=O)C1=CC=C[N+]([C@@H]2O[C@H](COP(=O)([O-])OP(=O)([O-])OC[C@H]3O[C@@H](N4C=NC5=C4N=CN=C5N)[C@H](O)[C@@H]3O)[C@@H](O)[C@H]2O)=C1

The same reaction in each source database:
- MetaCyc: a cis,cis-delta5,17-C36:2-[acp] + NAD+ <= a trans-delta2-cis,cis-5,17-C36:3-[acp] + NADH + H+
- ModelSEED: NADH + H+ + a trans-delta2-cis,cis-5,17-C36:3-[acp] = NAD + a cis,cis-delta5,17-C36:2-[acp]

Names: trans-delta2-cis,cis-5,17-C36:3-[acyl-carrier protein] reductase; trans-delta2-cis,cis-5,17-C36:3-[acyl-carrier protein] reductase (NADPH, B-specific); RXN1G-193.c; RXN1G-193.d; enoyl-[acyl-carrier-protein] reductase (NADPH, Si-specific); meromycolic acid enoyl-[acyl-carrier-protein] reductase
EC numbers: 1.3.1.10 (enoyl-[acyl-carrier-protein] reductase (NADPH, Si-specific)); 1.3.1.118 (meromycolic acid enoyl-[acyl-carrier-protein] reductase)
Source identifiers: MetaCyc RXN1G-193, ModelSEED rxn26584, ModelSEED rxn38578
MetaNetX MNXR123501
